Fenoldopam
organism not stated, Comparative Toxicogenomics Database, MeSH D018818

Interactions in context:
- Fenoldopam binds to and results in increased activity of DRD1 protein (PMID 1346161, 19406658, 9115057)
